A compound

Properties:
* Formula: C10H14N5O10P2R

Reactions:
* this compound + H2O <=> AMP + alpha-D-Aldose 1-phosphate (R03570, EC 3.6.1.21)

Name of this compound: ADP-sugar
KEGG compound C01469

Comment:
* Generic compound in reaction hierarchy

Cross-references:
* PubChem: 4644
